Siroheme biosynthesis in Aeromonas salmonicida (strain A449)

Class: Porphyrin-containing compound metabolism

Sub-pathway: precorrin-2 from uroporphyrinogen III
Step 1 of 1: Siroheme synthase 1, gene cysG1 (ASA_0192), UniProt A4SHL4, EC 2.1.1.107, 1.3.1.76, 4.99.1.4
  uroporphyrinogen III + 2 S-adenosyl-L-methionine = precorrin-2 + 2 S-adenosyl-L-homocysteine + H(+) [RHEA:32459]
  precorrin-2 + NAD(+) = sirohydrochlorin + NADH + 2 H(+) [RHEA:15613]
  siroheme + 2 H(+) = sirohydrochlorin + Fe(2+) [RHEA:24360]
  Function: Multifunctional enzyme that catalyzes the SAM-dependent methylations of uroporphyrinogen III at position C-2 and C-7 to form precorrin-2 via precorrin-1. Then it catalyzes the NAD-dependent ring dehydrogenation of precorrin-2 to yield sirohydrochlorin. Finally, it catalyzes the ferrochelation of sirohydrochlorin to yield siroheme.
  Evidence for the pathway: by sequence model
Step 1 of 1: Siroheme synthase 2, gene cysG2 (ASA_3524), UniProt A4SRH0, EC 2.1.1.107, 1.3.1.76, 4.99.1.4
  uroporphyrinogen III + 2 S-adenosyl-L-methionine = precorrin-2 + 2 S-adenosyl-L-homocysteine + H(+) [RHEA:32459]
  precorrin-2 + NAD(+) = sirohydrochlorin + NADH + 2 H(+) [RHEA:15613]
  siroheme + 2 H(+) = sirohydrochlorin + Fe(2+) [RHEA:24360]
  Function: Multifunctional enzyme that catalyzes the SAM-dependent methylations of uroporphyrinogen III at position C-2 and C-7 to form precorrin-2 via precorrin-1. Then it catalyzes the NAD-dependent ring dehydrogenation of precorrin-2 to yield sirohydrochlorin. Finally, it catalyzes the ferrochelation of sirohydrochlorin to yield siroheme.
  Evidence for the pathway: by sequence model

Sub-pathway: sirohydrochlorin from precorrin-2
Step 1 of 1: Siroheme synthase 1, gene cysG1 (ASA_0192), UniProt A4SHL4, EC 2.1.1.107, 1.3.1.76, 4.99.1.4
  uroporphyrinogen III + 2 S-adenosyl-L-methionine = precorrin-2 + 2 S-adenosyl-L-homocysteine + H(+) [RHEA:32459]
  precorrin-2 + NAD(+) = sirohydrochlorin + NADH + 2 H(+) [RHEA:15613]
  siroheme + 2 H(+) = sirohydrochlorin + Fe(2+) [RHEA:24360]
  Function: Multifunctional enzyme that catalyzes the SAM-dependent methylations of uroporphyrinogen III at position C-2 and C-7 to form precorrin-2 via precorrin-1. Then it catalyzes the NAD-dependent ring dehydrogenation of precorrin-2 to yield sirohydrochlorin. Finally, it catalyzes the ferrochelation of sirohydrochlorin to yield siroheme.
  Evidence for the pathway: by sequence model
Step 1 of 1: Siroheme synthase 2, gene cysG2 (ASA_3524), UniProt A4SRH0, EC 2.1.1.107, 1.3.1.76, 4.99.1.4
  uroporphyrinogen III + 2 S-adenosyl-L-methionine = precorrin-2 + 2 S-adenosyl-L-homocysteine + H(+) [RHEA:32459]
  precorrin-2 + NAD(+) = sirohydrochlorin + NADH + 2 H(+) [RHEA:15613]
  siroheme + 2 H(+) = sirohydrochlorin + Fe(2+) [RHEA:24360]
  Evidence for the pathway: by sequence model

Sub-pathway: siroheme from sirohydrochlorin
Step 1 of 1: Siroheme synthase 1, gene cysG1 (ASA_0192), UniProt A4SHL4, EC 2.1.1.107, 1.3.1.76, 4.99.1.4
  uroporphyrinogen III + 2 S-adenosyl-L-methionine = precorrin-2 + 2 S-adenosyl-L-homocysteine + H(+) [RHEA:32459]
  precorrin-2 + NAD(+) = sirohydrochlorin + NADH + 2 H(+) [RHEA:15613]
  siroheme + 2 H(+) = sirohydrochlorin + Fe(2+) [RHEA:24360]
  Evidence for the pathway: by sequence model
Step 1 of 1: Siroheme synthase 2, gene cysG2 (ASA_3524), UniProt A4SRH0, EC 2.1.1.107, 1.3.1.76, 4.99.1.4
  uroporphyrinogen III + 2 S-adenosyl-L-methionine = precorrin-2 + 2 S-adenosyl-L-homocysteine + H(+) [RHEA:32459]
  precorrin-2 + NAD(+) = sirohydrochlorin + NADH + 2 H(+) [RHEA:15613]
  siroheme + 2 H(+) = sirohydrochlorin + Fe(2+) [RHEA:24360]
  Function: Multifunctional enzyme that catalyzes the SAM-dependent methylations of uroporphyrinogen III at position C-2 and C-7 to form precorrin-2 via precorrin-1. Then it catalyzes the NAD-dependent ring dehydrogenation of precorrin-2 to yield sirohydrochlorin. Finally, it catalyzes the ferrochelation of sirohydrochlorin to yield siroheme.
  Evidence for the pathway: by sequence model
